Pathway enrichment analysis of (a) DE-miRNAs and (b) DCGs
Deciphering microRNA-mRNA regulatory network in adult T-cell leukemia/lymphoma; the battle between oncogenes and anti-oncogenes. Mohadeseh Zarei Ghobadi, et al. PLoS One. 2021;16(2):e0247713. PMC7906381, F2

Pathway enrichment analysis of (a) DE-miRNAs and (b) DCGs. The edge colors correspond to each pathway and indicate the genes and miRNAs that enriched in them.

Text mining of the figure suggests these Homo sapiens genes: MTOR, KIT, RALA
